Relations of Homo sapiens SLC5A3 in Comparative Toxicogenomics Database, through Pathway Commons
Gene-to-gene relations here were derived automatically, often by joining two papers through a shared chemical. They need not mean that one gene acts on the other.

SLC5A3 has its expression controlled by NOG [PMID 27188386].
SLC5A3 is affected by (-)-epigallocatechin 3-gallate [PMID 22079256]; N(alpha)-methyl-L-tryptophan [PMID 31054353]; acrylamide [PMID 32763439]; aflatoxin M1 [PMID 30928695]; amiodarone [PMID 19774075]; aristolochic acid A [PMID 33212167]; avobenzone [PMID 31016361]; benzo[a]pyrene diol epoxide I [PMID 20018196]; bisphenol A [PMID 20678512, 25181051, 26063408, 29275510, 30816183, 32156529 and 3 more]; cadmium atom [PMID 23369406, 35301059]; calcitriol [PMID 16002434]; carbamazepine [PMID 25979313]; cisplatin [PMID 27392435]; coumestrol [PMID 19167446]; cyclosporin A [PMID 25562108]; dexamethasone [PMID 25047013]; dorsomorphin [PMID 27188386]; doxorubicin [PMID 17105721, 29803840]; ethanol [PMID 31059573]; hydrogen peroxide [PMID 18951874]; hydroquinone [PMID 31256213]; lithium chloride [PMID 15711924]; medroxyprogesterone acetate [PMID 20843944]; paracetamol [PMID 21420995, 22230336]; phenylmercury acetate [PMID 26272509, 27188386].
SLC5A3 is affected by piroxicam [PMID 21858171]; polychlorobiphenyl [PMID 21334430]; potassium chromate [PMID 22079256]; progesterone [PMID 21795739]; quercetin [PMID 21632981]; sunitinib [PMID 31533062]; thimerosal [PMID 27188386]; trichostatin A [PMID 26272509, 27188386]; urethane [PMID 28818685]; valproic acid [PMID 23179753, 25192806, 25979313, 27188386, 29154799]; vorinostat [PMID 27188386]; zidovudine [PMID 24292225]; zoledronic acid [PMID 24714768].